(2'R)-atrovenetin + S-adenosyl-L-methionine = deoxyherqueinone + S-adenosyl-L-homocysteine + H(+)
Rhea reaction RHEA:62664

Left side:
- (2'R)-atrovenetin [(2'R)-atrovenetin(1−)]: CHEBI:145872; formula C19H17O6, charge -1; SMILES Cc1cc(O)c2c3c(c(O)c4c(c13)O[C@H](C)C4(C)C)C(=O)C(O)=C2[O-]
- S-adenosyl-L-methionine [S-adenosyl-L-methionine zwitterion]: CHEBI:59789; formula C15H23N6O5S, charge 1; SMILES C[S+](CC[C@H]([NH3+])C(=O)[O-])C[C@H]1O[C@@H](n2cnc3c(N)ncnc32)[C@H](O)[C@@H]1O
Right side:
- deoxyherqueinone [deoxyherqueinone(1−)]: CHEBI:145874; formula C20H19O6, charge -1; SMILES COC1=C([O-])c2c(O)cc(C)c3c4c(c(O)c(c23)C1=O)C(C)(C)[C@@H](C)O4
- S-adenosyl-L-homocysteine [S-adenosyl-L-homocysteine zwitterion]: CHEBI:57856; formula C14H20N6O5S, charge 0; SMILES Nc1ncnc2c1ncn2[C@@H]1O[C@H](CSCC[C@H]([NH3+])C(=O)[O-])[C@@H](O)[C@H]1O
- H(+) [hydron]: CHEBI:15378; formula H, charge 1; SMILES [H+]
Reaction SMILES (left to right): C/C1=C/C(O)=C2/C([O-])=C(O)C(=O)C3=C(O)C4=C(O[C@H](C)C4(C)C)C1=C32.C[S+](CC[C@H]([NH3+])C(=O)[O-])C[C@H]1O[C@@H](N2C=NC3=C2N=CN=C3N)[C@H](O)[C@@H]1O>>COC1=C([O-])/C2=C(O)/C=C(/C)C3=C2C(=C(O)C2=C3O[C@H](C)C2(C)C)C1=O.NC1=NC=NC2=C1N=CN2[C@@H]1O[C@H](CSCC[C@H]([NH3+])C(=O)[O-])[C@@H](O)[C@H]1O.[H+]
Status: approved, chemically balanced.

Enzymes curated in Swiss-Prot (1 proteins, 1 organisms):
- Penicillium herquei: phnC, O-methyltransferase phnC (A0A142C7A1; physiological direction left-to-right; experimental; PMID:28240554)

Literature: PMID:28240554
